Selenocysteinyl-tRNA(Sec) biosynthesis in Escherichia coli (strain K12 / MC4100 / BW2952)

Class: Aminoacyl-tRNA biosynthesis

Sub-pathway: L-seryl-tRNA(Sec) from L-serine and tRNA(Sec)
Step 1 of 1: Serine--tRNA ligase, gene serS (BWG_0745), UniProt C4ZQ19, EC 6.1.1.11
  tRNA(Ser) + L-serine + ATP = L-seryl-tRNA(Ser) + AMP + diphosphate + H(+) [RHEA:12292]
  tRNA(Sec) + L-serine + ATP = L-seryl-tRNA(Sec) + AMP + diphosphate + H(+) [RHEA:42580]
  Location: Cytoplasm
  Evidence for the pathway: by sequence model

Sub-pathway: selenocysteinyl-tRNA(Sec) from L-seryl-tRNA(Sec) (bacterial route)
Step 1 of 1: L-seryl-tRNA(Sec) selenium transferase, gene selA (BWG_3281), UniProt C4ZXI2, EC 2.9.1.1
  L-seryl-tRNA(Sec) + selenophosphate + H(+) = L-selenocysteinyl-tRNA(Sec) + phosphate [RHEA:22728]
  Cofactors: pyridoxal 5'-phosphate
  Location: Cytoplasm
  Evidence for the pathway: by sequence model
